ART1: innate immunity interactions
Curated in InnateDB. Organism: Homo sapiens.

- ART1 interacts with CAMP (adp ribosylation reaction; ART1 as enzyme, CAMP as enzyme target; CAMP dna). enzymatic study, PMID 25128692